GINsim logical model, repository sybila/biodivine-boolean-models: AGS_FullModel_9May2015_AF_20150517 (part 1 of 2)

This is a model with interactions derived from general siganling knowledge on the MAPK, PI3K, NFkB, and Wnt/beta-catenin pathways, and with Boolean equations that recapitulate

All interactions are annotated with Pubmed IDs (PMID) pointing to literature references for the interaction.

All nodes are annotated with the following information:
Description:
Short description of function as annotated in Uniprot.


HGNC:
Official gene name.


Uniprot:
Uniprot accession ID.


Observation:
Summary of mutation status and referenced activity observations in unperturbed AGS cells.



Species
- RTPK: levels 0-1. Description: Receptor tyrosine kinase binding ligands of the EGF family and activating several signaling cascades to convert extracellular cues into appropriate cellular responses. Ligand binding triggers receptor homo- and/or heterodimerization and autophosphorylation on key cytoplasmic residues. The phosphorylated receptor recruits adapter proteins like GRB2 which in turn activates complex downstream signaling cascades. Activates at least 4 major downstream signaling cascades including the RAS-RAF-MEK-ERK, PI3 kinase-AKT, PLCgamma-PKC and STATs modules.   HGNC: EGFR ERBB2 ERB
- SHC1: levels 0-1. Description: Signaling adapter that couples activated growth factor receptors to signaling pathways. Participates in a signaling cascade initiated by activated KIT and KITLG/SCF. Isoform p46Shc and isoform p52Shc, once phosphorylated, couple activated receptor tyrosine kinases to Ras via the recruitment of the GRB2/SOS complex and are implicated in the cytoplasmic propagation of mitogenic signals. Isoform p46Shc and isoform p52Shc may thus function as initiators of the Ras signaling cascade in various non-neuronal systems.   HGNC: SHC1   Uniprot: P29353 (SHC1_HUMAN)
- GRB2: levels 0-1. Description: Adapter protein that provides a critical link between cell surface growth factor receptors and the Ras signaling pathway.   HGNC: GRB2   Uniprot: P62993 (GRB2_HUMAN)   Observation: Expressed in AGS. No known mutations in AGS. Reported to be active in unperturbed AGS cells in 2 publications (PMID 20498032, 20651362) and inactive in 1 publication (PMID 9722530)
- SOS: levels 0-1. Description: Promotes the exchange of Ras-bound GDP by GTP.   HGNC: SOS1   Uniprot: Q07889 (SOS1_HUMAN)   Observation: Expressed in AGS. Known mutations in AGS. Reported to be active in unperturbed AGS cells in 2 publications (PMID 20498032, 20651362)
- Ras: levels 0-1. Description: Ras proteins bind GDP/GTP and possess intrinsic GTPase activity. Plays an important role in the regulation of cell proliferation. Alternates between an inactive form bound to GDP and an active form bound to GTP. Activated by a guanine nucleotide-exchange factor (GEF) and inactivated by a GTPase-activating protein (GAP). Interaction with SOS1 promotes exchange of bound GDP by GTP.   HGNC: KRAS   Uniprot: P01116 (RASK_HUMAN)   Observation: Expressed in AGS. Known mutations in AGS. Reported to be active in unperturbed AGS cells in 6 publications (PM
- Raf: levels 0-1. Description: Serine/threonine-protein kinase that acts as a regulatory link between the membrane-associated Ras GTPases and the MAPK/ERK cascade, and this critical regulatory link functions as a switch determining cell fate decisions including proliferation, differentiation, apoptosis, survival and oncogenic transformation.    HGNC: RAF1 ARAF BRAF   Uniprot: P04049 (RAF1_HUMAN) P10398 (ARAF_HUMAN) P15056 (BRAF_HUMAN)   Observation: Expressed in AGS. No known mutations in AGS. Reported to be active in unperturbed AGS cells in 2 publications (19437514, 20963626
- MEK: levels 0-1. Description: Dual specificity protein kinase which acts as an essential component of the MAP kinase signal transduction pathway. Binding of extracellular ligands such as growth factors, cytokines and hormones to their cell-surface receptors activates RAS and this initiates RAF1 activation. RAF1 then further activates the dual-specificity protein kinases MAP2K1/MEK1 and MAP2K2/MEK2. Both MAP2K1/MEK1 and MAP2K2/MEK2 function specifically in the MAPK/ERK cascade, and catalyze the concomitant phosphorylation of a threonine and a tyrosine residue in a Thr-Glu-Tyr sequence located in the extracellu
- ERK: levels 0-1. Description: Serine/threonine kinase which acts as an essential component of the MAP kinase signal transduction pathway. MAPK1/ERK2 and MAPK3/ERK1 are the 2 MAPKs which play an important role in the MAPK/ERK cascade. They participate also in a signaling cascade initiated by activated KIT and KITLG/SCF. Depending on the cellular context, the MAPK/ERK cascade mediates diverse biological functions such as cell growth, adhesion, survival and differentiation through the regulation of transcription, translation, cytoskeletal rearrangements. The MAPK/ERK cascade plays also a role in initiation and r
- DUSP6: levels 0-1. Description: Inactivates MAP kinases. Has a specificity for the ERK family.   HGNC: DUSP6   Uniprot: Q16828 (DUS6_HUMAN)   Observation: Expressed in AGS. No known mutations in AGS.
- TAK1: levels 0-1. Description: Once activated, acts as an upstream activator of the MKK/JNK signal transduction cascade and the p38 MAPK signal transduction cascade through the phosphorylation and activation of several MAP kinase kinases like MAP2K1/MEK1, MAP2K3/MKK3, MAP2K6/MKK6 and MAP2K7/MKK7. These MAP2Ks in turn activate p38 MAPKs, c-jun N-terminal kinases (JNKs) and I-kappa-B kinase complex (IKK).   HGNC: MAP3K7   Uniprot: O43318 (M3K7_HUMAN)   Observation: Expressed in AGS. Reported to be active in unperturbed AGS cells in 1 publication (PMID 16495515) and inactive in 1
- MKK3: levels 0-1. Description: Dual specificity kinase. Is activated by cytokines and environmental stress in vivo. Catalyzes the concomitant phosphorylation of a threonine and a tyrosine residue in the MAP kinase p38.   HGNC: MAP2K3   Uniprot: P46734 (MP2K3_HUMAN)   Observation: No known mutations in AGS. Expressed in AGS.
- ASK1: levels 0-1. Description: Serine/threonine kinase which acts as an essential component of the MAP kinase signal transduction pathway. Plays an important role in the cascades of cellular responses evoked by changes in the environment. Mediates signaling for determination of cell fate such as differentiation and survival.   HGNC: MAP3K5   Uniprot: Q99683 (M3K5_HUMAN)   Observation: Expressed in AGS. Known mutation in AGS. Reported to be inactive in unperturbed AGS cells in 1 publication (PMID 21187402)
- TAB: levels 0-1. Description: TAB1: May be an important signaling intermediate between TGFB receptors and MAP3K7/TAK1. May play an important role in mammalian embryogenesis. TAB2: Adapter linking MAP3K7/TAK1 and TRAF6. Promotes MAP3K7 activation in the IL1 signaling pathway.    HGNC: TAB1 TAB2   Uniprot: Q15750 (TAB1_HUMAN) Q9NYJ8 (TAB2_HUMAN)   Observation: TAB2 mutated in AGS. Expressed in AGS. Reported to be inactive in unperturbed AGS cells in 1 publication (PMID 24009751)
- p38alpha: levels 0-1. Description: Serine/threonine kinase which acts as an essential component of the MAP kinase signal transduction pathway. MAPK14 is one of the four p38 MAPKs which play an important role in the cascades of cellular responses evoked by extracellular stimuli such as proinflammatory cytokines or physical stress leading to direct activation of transcription factors. Accordingly, p38 MAPKs phosphorylate a broad range of proteins and it has been estimated that they may have approximately 200 to 300 substrates each. Some of the targets are downstream kinases which are activated through phosphorylatio
- DUSP1: levels 0-1. Description: As their name implies, the dual-specificity phos- phatases can dephosphorylate two types of residues, threonine and tyrosine. The function of these phospha- tases is to dephosphorylate and therefore inactivate the MAP kinases (Slack et al., 2001; Liu et al., 2005a), ERKs, p38MAPKs, and JNKs. (PMID: 18922965)   HGNC: DUSP1   Uniprot: P28562 (DUS1_HUMAN)   Observation: Expressed in AGS. No known mutations in AGS.
- MKK4: levels 0-1. Description: Dual specificity protein kinase which acts as an essential component of the MAP kinase signal transduction pathway. Essential component of the stress-activated protein kinase/c-Jun N-terminal kinase (SAP/JNK) signaling pathway. With MAP2K7/MKK7, is the one of the only known kinase to directly activate the stress-activated protein kinase/c-Jun N-terminal kinases MAPK8/JNK1, MAPK9/JNK2 and MAPK10/JNK3. MAP2K4/MKK4 and MAP2K7/MKK7 both activate the JNKs by phosphorylation. Whereas MAP2K7/MKK7 exclusively activates JNKs, MAP2K4/MKK4 additionally activates the p38 MAPKs MAPK11, MAPK12
- MKK7: levels 0-1. Description: Dual specificity protein kinase which acts as an essential component of the MAP kinase signal transduction pathway. Essential component of the stress-activated protein kinase/c-Jun N-terminal kinase (SAP/JNK) signaling pathway. With MAP2K4/MKK4, is the one of the only known kinase to directly activate the stress-activated protein kinase/c-Jun N-terminal kinases MAPK8/JNK1, MAPK9/JNK2 and MAPK10/JNK3. MAP2K4/MKK4 and MAP2K7/MKK7 both activate the JNKs by phosphorylation.   HGNC: MAP2K7   Uniprot: O14733 (MP2K7_HUMAN)   Observation: Expressed in AG
- MEKK4: levels 0-1. Description: Component of a protein kinase signal transduction cascade. Activates the CSBP2, P38 and JNK MAPK pathways, but not the ERK pathway. Specifically phosphorylates and activates MAP2K4 and MAP2K6.   HGNC: MAP3K4   Uniprot: Q9Y6R4 (M3K4_HUMAN)   Observation: Expressed in AGS. No known mutations in AGS.
- MLK3: levels 0-1. Description: Activates the JUN N-terminal pathway. Required for serum-stimulated cell proliferation and for mitogen and cytokine activation of MAPK14 (p38), MAPK3 (ERK) and MAPK8 (JNK1).   HGNC: MAP3K11   Uniprot: Q16584 (M3K11_HUMAN)   Observation: Expressed in AGS. No known mutations in AGS. Reported to be inactive in unperturbed AGS cells in 1 publication (PMID 20150185)
- Rac: levels 0-1. Description: Plasma membrane-associated small GTPase which cycles between active GTP-bound and inactive GDP-bound states. In its active state, binds to a variety of effector proteins to regulate cellular responses such as secretory processes, phagocytosis of apoptotic cells, epithelial cell polarization and growth-factor induced formation of membrane ruffles.   HGNC:  RAC1 RAC2 RAC3   Uniprot: P63000 (RAC1_HUMAN) P15153 (RAC2_HUMAN) P60763 (RAC3_HUMAN)   Observation: Expressed in AGS. No known mutations in AGS. Reported to be active in unperturbed AGS cells i
- JNK: levels 0-1. Description: Serine/threonine-protein kinase involved in various processes such as cell proliferation, differentiation, migration, transformation and programmed cell death. Extracellular stimuli such as proinflammatory cytokines or physical stress stimulate the stress-activated protein kinase/c-Jun N-terminal kinase (SAP/JNK) signaling pathway. In this cascade, two dual specificity kinases MAP2K4/MKK4 and MAP2K7/MKK7 phosphorylate and activate MAPK8/MAPK9 (JNK1/JNK2). In turn, MAPK8/MAPK9 (JNK1/JNK2) phosphorylates a number of transcription factors.   HGNC: MAPK8 MAPK9
- GRAP2: levels 0-1. Description:   HGNC: GRAP2   Uniprot: O75791 (GRAP2_HUMAN)   Observation: Unknown expression in AGS. No known mutations in AGS.
- SHP2: levels 0-1. Description: Acts downstream of various receptor and cytoplasmic protein tyrosine kinases to participate in the signal transduction from the cell surface to the nucleus.   HGNC: PTPN11   Uniprot: Q06124 (PTN11_HUMAN)   Observation: Expressed in AGS. No known mutations in AGS. Reported to be active in unperturbed AGS cells in 2 publications (PMID 22325465, 14963045)
- GAB: levels 0-1. Description: Adapter protein that plays a role in intracellular signaling cascades triggered by activated receptor-type kinases. Plays a role in FGFR1 signaling. Probably involved in signaling by the epidermal growth factor receptor (EGFR) and the insulin receptor (INSR).   HGNC: GAB1 GAB2   Uniprot: Q13480 (GAB1_HUMAN) Q9UQC2 (GAB2_HUMAN)   Observation: GAB1 and GAB2 expressed in AGS. No known mutations in AGS.
- IKKB: levels 0-1. Description: Serine kinase that plays an essential role in the NF-kappa-B signaling pathway which is activated by multiple stimuli such as inflammatory cytokines, bacterial or viral products, DNA damages or other cellular stresses. Acts as part of the canonical IKK complex in the conventional pathway of NF-kappa-B activation and phosphorylates inhibitors of NF-kappa-B on 2 critical serine residues. These modifications allow polyubiquitination of the inhibitors and subsequent degradation by the proteasome. In turn, free NF-kappa-B is translocated into the nucleus and activates the transcriptio
- IKKA: levels 0-1. Description: Serine kinase that plays an essential role in the NF-kappa-B signaling pathway which is activated by multiple stimuli such as inflammatory cytokines, bacterial or viral products, DNA damages or other cellular stresses. Acts as part of the canonical IKK complex in the conventional pathway of NF-kappa-B activation and phosphorylates inhibitors of NF-kappa-B on serine residues. These modifications allow polyubiquitination of the inhibitors and subsequent degradation by the proteasome. In turn, free NF-kappa-B is translocated into the nucleus and activates the transcription of hundre
- AKT: levels 0-1. Description: AKT represents 3 closely related serine/threonine-protein kinases (AKT1, AKT2 and AKT3) called the AKT kinase, and which regulate many processes including metabolism, proliferation, cell survival, growth and angiogenesis. This is mediated through serine and/or threonine phosphorylation of a range of downstream substrates. Over 100 substrate candidates have been reported so far, but for most of them, no isoform specificity has been reported. AKT is responsible of the regulation of glucose uptake by mediating insulin-induced translocation of the SLC2A4/GLUT4 glucose transporter to
- IRS1: levels 0-1. Description: Activates phosphatidylinositol 3-kinase when bound to the regulatory p85 subunit   HGNC: IRS1   Uniprot: P35568 (IRS1_HUMAN)   Observation: Expressed in AGS. No known mutations in AGS. Reported to possibly be active in unperturbed AGS cells in 1 publication (PMID 17344071)
- Caspase8: levels 0-1. Description: Most upstream protease of the activation cascade of caspases responsible for the TNFRSF6/FAS mediated and TNFRSF1A induced cell death. Binding to the adapter molecule FADD recruits it to either receptor. The resulting aggregate called death-inducing signaling complex (DISC) performs CASP8 proteolytic activation. The active dimeric enzyme is then liberated from the DISC and free to activate downstream apoptotic proteases.   HGNC: CASP8   Uniprot: Q14790 (CASP8_HUMAN)   Observation: Expressed in AGS. Known mutation in AGS.
- PTENgene: levels 0-1. Description: Tumor suppressor. Acts as a dual-specificity protein phosphatase, dephosphorylating tyrosine-, serine- and threonine-phosphorylated proteins. Also acts as a lipid phosphatase, removing the phosphate in the D3 position of the inositol ring from phosphatidylinositol 3,4,5-trisphosphate, phosphatidylinositol 3,4-diphosphate, phosphatidylinositol 3-phosphate and inositol 1,3,4,5-tetrakisphosphate with order of substrate preference in vitro PtdIns(3,4,5)P3 > PtdIns(3,4)P2 > PtdIns3P > Ins(1,3,4,5)P4. The lipid phosphatase activity is critical for its tumor suppressor function. Antagon
- Caspase9: levels 0-1. Description: Involved in the activation cascade of caspases responsible for apoptosis execution. Binding of caspase-9 to Apaf-1 leads to activation of the protease which then cleaves and activates caspase-3.   HGNC: CASP9   Uniprot: P55211 (CASP9_HUMAN)   Observation: Expressed in AGS. No known mutations in AGS. Reported to be inactive in unperturbed AGS cells in 1 publication (PMID 23534755)
- FOXO: levels 0-1. Description: Transcription factor.   HGNC: FOXO1 FOXO3 FOXO4   Uniprot: Q12778 (FOXO1_HUMAN) O43524 (FOXO3_HUMAN) P98177 (FOXO4_HUMAN)   Observation: Expressed in AGS. No known mutations in AGS. FOXO3a reported to be possibly active in unperturbed AGS cells in 1 publication (PMID 16373335)
- TSC: levels 0-1. Description: TSC1 in complex with TSC2, inhibits the nutrient-mediated or growth factor-stimulated phosphorylation of S6K1 and EIF4EBP1 by negatively regulating mTORC1 signaling.   HGNC: TSC2 TSC1   Uniprot: Q92574 (TSC1_HUMAN) P49815 (TSC2_HUMAN)   Observation: Expressed in AGS. No known mutations in AGS.
- pras40: levels 0-1. Description: Subunit of mTORC1, which regulates cell growth and survival in response to nutrient and hormonal signals. mTORC1 is activated in response to growth factors or amino acids. Growth factor-stimulated mTORC1 activation involves a AKT1-mediated phosphorylation of TSC1-TSC2, which leads to the activation of the RHEB GTPase that potently activates the protein kinase activity of mTORC1. Amino acid-signaling to mTORC1 requires its relocalization to the lysosomes mediated by the Ragulator complex and the Rag GTPases.   HGNC: AKT1S1   Uniprot: Q96B36 (AKTS1_HUMAN)
- BCL2: levels 0-1. Description: Suppresses apoptosis in a variety of cell systems including factor-dependent lymphohematopoietic and neural cells. Regulates cell death by controlling the mitochondrial membrane permeability.   HGNC: BCL2   Uniprot: P10415 (BCL2_HUMAN)   Observation: No known mutations in AGS.  Reported to be active in unperturbed AGS cells in 6 publications (PMID 23311997, 22961809, 22907434, 22710759, 21610320, 17304508)
- p53: levels 0-1. Gene: TP53 Alternative gene names: P53 Expressed in AGS. No known mutations in AGS.  Uniprot: P04637 (P53_HUMAN)
- Rheb: levels 0-1. Description: Activates the protein kinase activity of mTORC1, and thereby plays a role in the regulation of apoptosis. Stimulates the phosphorylation of S6K1 and EIF4EBP1 through activation of mTORC1 signaling.   HGNC: RHEB   Uniprot: Q15382 (RHEB_HUMAN)   Observation: Unknown expression in AGS. No known mutations in AGS.
- mTORC1: levels 0-1. Description: Complex of proteins central in regulation of cellular metabolism, growth and survival in response to hormones, growth factors, nutrients, energy and stress signals. Activated mTORC1 up-regulates protein synthesis by phosphorylating key regulators of mRNA translation and ribosome synthesis. This includes phosphorylation of EIF4EBP1 and release of its inhibition toward the elongation initiation factor 4E (eiF4E). Moreover, phosphorylates and activates RPS6KB1 and RPS6KB2 that promote protein synthesis by modulating the activity of their downstream targets including ribosomal protei
- PTEN: levels 0-1. Description: Tumor suppressor. Acts as a dual-specificity protein phosphatase, dephosphorylating tyrosine-, serine- and threonine-phosphorylated proteins. Also acts as a lipid phosphatase, removing the phosphate in the D3 position of the inositol ring from phosphatidylinositol 3,4,5-trisphosphate, phosphatidylinositol 3,4-diphosphate, phosphatidylinositol 3-phosphate and inositol 1,3,4,5-tetrakisphosphate with order of substrate preference in vitro PtdIns(3,4,5)P3 > PtdIns(3,4)P2 > PtdIns3P > Ins(1,3,4,5)P4. The lipid phosphatase activity is critical for its tumor suppressor function. Antagon
- BAD: levels 0-1. Description: Promotes cell death. Successfully competes for the binding to Bcl-X(L), Bcl-2 and Bcl-W, thereby affecting the level of heterodimerization of these proteins with BAX. Can reverse the death repressor activity of Bcl-X(L), but not that of Bcl-2 (By similarity). Appears to act as a link between growth factor receptor signaling and the apoptotic pathways.   HGNC: BAD   Uniprot: Q92934 (BAD_HUMAN)   Observation: Expressed in AGS. No known mutations in AGS. Reported to be inactive in 1 pubclication in unperturbed AGS cells (PMID 20727916)
- mTORC2: levels 0-1. Description: Complex of proteins. mTORC2 is activated by growth factors, but, in contrast to mTORC1, seems to be nutrient-insensitive. mTORC2 seems to function upstream of Rho GTPases to regulate the actin cytoskeleton, probably by activating one or more Rho-type guanine nucleotide exchange factors. mTORC2 promotes the serum-induced formation of stress-fibers or F-actin. mTORC2 plays a critical role in AKT1 'Ser-473' phosphorylation, which may facilitate the phosphorylation of the activation loop of AKT1 on 'Thr-308' by PDK1 which is a prerequisite for full activation.   HGNC:
- MDM2gene: levels 0-1. Description: E3 ubiquitin-protein ligase that mediates ubiquitination of p53/TP53, leading to its degradation by the proteasome. Inhibits p53/TP53- and p73/TP73-mediated cell cycle arrest and apoptosis by binding its transcriptional activation domain.   HGNC: MDM2   Uniprot: Q00987 (MDM2_HUMAN)   Observation: Expressed in AGS. Known mutations in AGS. Reported as active in unperturbed AGS cells in 1 publication (PMID 22963678) and inactive in 1 publication (PMID 20020415)
- S6K: levels 0-1. Description: Serine/threonine-protein kinase that acts downstream of mTOR signaling in response to growth factors and nutrients to promote cell proliferation, cell growth and cell cycle progression. Regulates protein synthesis through phosphorylation of EIF4B, RPS6 and EEF2K, and contributes to cell survival by repressing the pro-apoptotic function of BAD.   HGNC: RPS6KB1 RPS6KB2   Uniprot: P23443 (KS6B1_HUMAN) Q9UBS0 (KS6B2_HUMAN)   Observation: Expressed in AGS. No known mutations in AGS. Reported to be active in unperturbed AGS in 5 publications (PMID 2290
- MDM2: levels 0-1. Description: E3 ubiquitin-protein ligase that mediates ubiquitination of p53/TP53, leading to its degradation by the proteasome. Inhibits p53/TP53- and p73/TP73-mediated cell cycle arrest and apoptosis by binding its transcriptional activation domain.   HGNC: MDM2   Uniprot: Q00987 (MDM2_HUMAN)   Observation: Expressed in AGS. Known mutations in AGS. Reported as active in unperturbed AGS cells in 1 publication (PMID 22963678) and inactive in 1 publication (PMID 20020415)
- CytochromeC: levels 0-1. Description: Electron carrier protein. The oxidized form of the cytochrome c heme group can accept an electron from the heme group of the cytochrome c1 subunit of cytochrome reductase. Cytochrome c then transfers this electron to the cytochrome oxidase complex, the final protein carrier in the mitochondrial electron-transport chain. Plays a role in apoptosis. Suppression of the anti-apoptotic members or activation of the pro-apoptotic members of the Bcl-2 family leads to altered mitochondrial membrane permeability resulting in release of cytochrome c into the cytosol. Binding of cytochrome c
- BAX: levels 0-1. Description: Accelerates programmed cell death by binding to, and antagonizing the apoptosis repressor BCL2 or its adenovirus homolog E1B 19k protein. Under stress conditions, undergoes a conformation change that causes translocation to the mitochondrion membrane, leading to the release of cytochrome c that then triggers apoptosis. Promotes activation of CASP3, and thereby apoptosis.   HGNC: BAX   Uniprot: Q07812 (BAX_HUMAN)   Observation: Expressed in AGS. No known mutations in AGS. Reported to be inactive in unperturbed AGS cells in 4 publications (PMID 227
- NFkB: levels 0-1. Description: The node NFkB collapses different members of the Rel/NFkB family, known to regulate the expression of genes that participate in immune, apoptotic and oncogenic processes.  These include NFkB1, NFkB2, RelA, RelB and  c-Rel.  NFkB is predominantly localized in the cytoplasm as a complex with inhibitory IkB proteins and is released and translocated to the nucleus after phosphorylation of IkB.    HGNC: RELA RELB REL NFKB1 NFKB2   Uniprot: P19838 (NFKB1_HUMAN) Q00653 (NFKB2_HUMAN) Q2TAM5 (Q2TAM5_HUMAN) Q01201 (RELB_HUMAN) Q04864 (REL_HUMAN)